WNT11 (wingless-type MMTV integration site family, member 11)
Signalling relations curated in SPIKE. Organism: Homo sapiens.

- Member of: Noncanonical WNTs (family)
- Upstream: ERG activates (+) WNT11 by transcription regulation [Mochmann 2011, PMID 21242973]